Drug: Cythioate (BAN)
KEGG drug D07768
Also called: Proban (TN)

Properties:
  Formula: C8H12NO5PS2
  Exact mass: 296.9895
  Mol weight: 297.29

Efficacy:
  Insecticide (veterinary)

Comment:
  Organophosphorus insecticide

Cross-references:
  CAS: 115-93-5
  PubChem: 51092060
  LigandBox: D07768
  NIKKAJI: J32.916I
